hspa12b (ZFIN:ZDB-GENE-070226-1)
Organism: Danio rerio
Type: Gene Ontology causal activity model

Annotated activities:
- hspa12b acts causally upstream of or within sprouting angiogenesis [PMID 16968741]
- hspa12b acts causally upstream of or within blood vessel morphogenesis [PMID 16968741]